Regulated entity: progesterone
Type: small molecule
Organism: Homo sapiens
Identifier: CHEBI:17026

Curated causal relations that act on it:
1. HSD3B1 (3 beta-hydroxysteroid dehydrogenase/Delta 5-->4-isomerase type 1) up-regulates the quantity of progesterone (small molecule) by chemical modification.
  Evidence (PMID 2243100; Homo sapiens, zona glomerulosa): Three beta-hydroxysteroid dehydrogenase/delta 5-delta 4-isomerase (3 beta-HSD) catalyze the oxidative conversion of delta 5-3 beta-hydroxysteroids to the delta 4-3-keto configuration and is therefore essential for the biosynthesis of all classes of hormonal steroids, namely progesterone, glucocorticoids, mineralocorticoids, androgens, and estrogens.
2. HSD3B2 (3 beta-hydroxysteroid dehydrogenase/Delta 5-->4-isomerase type 2) up-regulates the quantity of progesterone (small molecule) by chemical modification.
  Evidence (PMID 2243100; Homo sapiens, zona glomerulosa): Three beta-hydroxysteroid dehydrogenase/delta 5-delta 4-isomerase (3 beta-HSD) catalyze the oxidative conversion of delta 5-3 beta-hydroxysteroids to the delta 4-3-keto configuration and is therefore essential for the biosynthesis of all classes of hormonal steroids, namely progesterone, glucocorticoids, mineralocorticoids, androgens, and estrogens.
3. pregnenolone (small molecule) up-regulates the quantity of progesterone (small molecule) as its precursor.
  Evidence (PMID 2243100; Homo sapiens, zona glomerulosa): Three beta-hydroxysteroid dehydrogenase/delta 5-delta 4-isomerase (3 beta-HSD) catalyze the oxidative conversion of delta 5-3 beta-hydroxysteroids to the delta 4-3-keto configuration and is therefore essential for the biosynthesis of all classes of hormonal steroids, namely progesterone, glucocorticoids, mineralocorticoids, androgens, and estrogens.
4. CYP17A1 (Steroid 17-alpha-hydroxylase/17,20 lyase) down-regulates the quantity of progesterone (small molecule) by chemical modification.
  Evidence (PMID 17192295; Homo sapiens, testis, zona glomerulosa, zona fasciculata): THE MICROSOMAL ENZYME P450c17 catalyzes two reactions: the 17α-hydroxylation of progesterone and pregnenolone and the subsequent cleavage of the C17–20 carbon bond to produce dehydroepiandrosterone (DHEA) and androstenedione. Whereas only 17α-hydroxylase activity is necessary for the production of corticosteroids, both activities of P450c17 are required to synthesize sex hormones.
5. CYP21A2 (Steroid 21-hydroxylase) down-regulates the quantity of progesterone (small molecule) by chemical modification.
  Evidence (PMID 25855791; Homo sapiens, zona glomerulosa): Cytochrome P450 (P450)4 21A2 is the major steroid 21-hydroxylase, which catalyzes the 21-hydroxylation of progesterone and 17alpha-hydroxyprogesterone (17alpha-OH-progesterone) to form 11-deoxycorticosterone and 11-deoxycortisol, respectively